Organism: Alteromonadales
Source: RegPrecise 3
Regulator type: Transcription factor
Regulation mode: repressor
Genomes: Colwellia psychrerythraea 34H (10 genes); Idiomarina loihiensis L2TR (9 genes); Idiomarina baltica OS145 (8 genes); Alteromonas macleodii 'Deep ecotype' (4 genes)
Most common sites: ATTCAAACGCATGTTTAAAT, TTTAAAACACTTGTTTTAAA, ATTCAAACAAGTGTTTTAAT, ATTAAAACAAGCGTTTAAAT, ATTCAAACTAATGTTTTAAT, TTTCAAACGTGCGTTTGATA

Regulated gene orthologs, most conserved first:
- fadB (Enoyl-CoA hydratase (EC 4.2.1.17) / Delta(3)-cis-delta(2)-trans-enoyl-CoA isomerase (EC 5.3.3.8) / 3-hydroxyacyl-CoA dehydrogenase (EC 1.1.1.35) / 3-hydroxybutyryl-CoA epimerase (EC 5.1.2.3)): 4 of 4 genomes (CPS_0393, IL0011, OS145_03250, MADE_03736)
- fadA (3-ketoacyl-CoA thiolase (EC 2.3.1.16) @ Acetyl-CoA acetyltransferase (EC 2.3.1.9)): 4 of 4 genomes (CPS_0392, IL0010, OS145_03255, MADE_03737)
- psrA (Predicted transcriptional regulator for fatty acid degradation PsrA, TetR family): 3 of 4 genomes (CPS_1586, IL0918, OS145_12684)
- ldh (Leucine dehydrogenase (EC 1.4.1.9)): 2 of 4 genomes (IL1314, OS145_06047)
- fadH1 (2,4-dienoyl-CoA reductase [NADPH] (EC 1.3.1.34)): 2 of 4 genomes (IL1748, OS145_10515)
- fadE2 (Acyl-CoA dehydrogenase, short-chain specific (EC 1.3.99.2)): 2 of 4 genomes (IL1665, OS145_01812)
- fadE1 (Acyl-CoA dehydrogenase, short-chain specific (EC 1.3.99.2)): 2 of 4 genomes (IL0917, OS145_12689)
- fadD1 (Long-chain-fatty-acid--CoA ligase (EC 6.2.1.3)): 1 of 4 genomes (CPS_1189)
- etfB (Electron transfer flavoprotein, beta subunit): 1 of 4 genomes (CPS_3687)
- etfA (Electron transfer flavoprotein, alpha subunit): 1 of 4 genomes (CPS_3688)
- etfD (Electron transfer flavoprotein-ubiquinone oxidoreductase (EC 1.5.5.1)): 1 of 4 genomes (CPS_3686)
- acdH2 (Acyl-CoA dehydrogenase (EC 1.3.99.3)): 1 of 4 genomes (CPS_1177)
- fadD2 (Long-chain-fatty-acid--CoA ligase (EC 6.2.1.3)): 1 of 4 genomes (MADE_01022)

Regulog: PsrA - Alteromonadales
Biological process: Fatty acid degradation
Effector: Oleate
Regulator family: TetR
